Causal activity model. Organism: Danio rerio.

1. tubulin-tyrosine carboxypeptidase activity, enabled by vash1 [PMID 33547133]
   part of: regulation of sprouting angiogenesis [PMID 33547133]
2. tubulin-tyrosine carboxypeptidase activity, enabled by vash1 [PMID 33547133]
   part of: lymph vessel development [PMID 33547133]

Gene products: vash1

Model: Lymph vessel development enabled by vash1 Drer